Reaction: NADH (MNXM10) + Phthiocol (oxidized) (MNXM91274) = Phthiocol (reduced) (MNXM5900) + NAD(+) (MNXM8)
Not balanced or not checked.

The same reaction in each source database:
- BiGG: H+ + Nicotinamide adenine dinucleotide - reduced + Phthiocol (oxidized) = Nicotinamide adenine dinucleotide + Phthiocol (reduced)
- ModelSEED: NAD + phthiocol (reduced) = NADH + 2 H+ + phthiocol (oxidized)

Names: phthiocol reductase (NAD); PHTHCLR1

Source identifiers: BiGG PHTHCLR1, ModelSEED rxn10847
MetaNetX MNXR102642
